ACLY: pathway-derived functional interactions
Reactome functional interaction network. Organism: Homo sapiens.

ACLY is acted on by [activation] MORC2.
ACLY is acted on by [expression control] SREBF1.